Organism: Homo sapiens
Source: CORUM
Purification: molecular sieving; ion exchange chromatography
Reference: PMID 15684044

Subunits (3):
- EED (embryonic ectoderm development): Polycomb protein EED
- EZH2 (enhancer of zeste 2 polycomb repressive complex 2 subunit): Histone-lysine N-methyltransferase EZH2
- SIRT1 (sirtuin 1): NAD-dependent protein deacetylase sirtuin-1

Complex: Polycomb repressive complex 4
Polycomb repressive complexes are required to maintain the transcriptionally repressive state of many genes, including Hox genes, throughout development. They are methylating histones at lysine residues. PRC4 methylates preferentially the histone H1b isoform, whereas PRC2 methylated preferentially the histone H1d isoform. The PRC3 complex exclusively targets methylation of histone H3-K27, and the activity is repressed in the presence of histone H1. PRC2 also methylates histone H3-K27 but in the presence of histone H1, PRC2 methylates both H3-K27 and H1-K26.
Synonyms: PRC4 complex; EED-EZH2-SIRT1 complex
Functions: nucleus; DNA topological change; negative regulation of DNA-templated transcription; chromosome organization
Disease: PRC complexes are overexpressed in breast, colon, and prostate cancers.
